oligo-1,6-glucosidase
EC 3.2.1.10
Class: Hydrolases > Glycosylases > Glycosidases, i.e. enzymes that hydrolyse O- and S-glycosyl compounds
Systematic name: oligosaccharide 6-alpha-glucohydrolase
Also called: limit dextrinase (erroneous); isomaltase; sucrase-isomaltase; exo-oligo-1,6-glucosidase; dextrin 6alpha-glucanohydrolase; alpha-limit dextrinase; dextrin 6-glucanohydrolase; oligosaccharide alpha-1,6-glucohydrolase; alpha-methylglucosidase

Reaction
  Hydrolysis of (1->6)-alpha-D-glucosidic linkages in some oligosaccharides produced from starch and glycogen by EC 3.2.1.1 (alpha-amylase), and in isomaltose

Reactions in KEGG
  Sucrose + H2O <=> D-Fructose + D-Glucose (R00801)
  Isomaltose + H2O <=> alpha-D-Glucose + D-Glucose (R01718)
  Dextrin + H2O <=> D-Glucose + Dextrin (R01791)
  Isomaltose + H2O <=> alpha-D-Glucose + D-Glucose (R06080)
  Starch(n+1) + H2O <=> alpha-D-Glucose + Starch(n) (R06199)

Pathways
  Galactose metabolism (map00052)
  Starch and sucrose metabolism (map00500)
  Metabolic pathways (map01100)

Comment
  This enzyme, like EC 3.2.1.33 (amylo-alpha-1,6-glucosidase), can release an alpha-1->6-linked glucose, whereas the shortest chain that can be released by EC 3.2.1.41 (pullulanase), EC 3.2.1.142 (limit dextrinase), and EC 3.2.1.68 (isoamylase) is maltose. It also hydrolyses isomaltulose (palatinose), isomaltotriose and panose, but has no action on glycogen or phosphorylase limit dextrin. The enzyme from intestinal mucosa is a single polypeptide chain that also catalyses the reaction of EC 3.2.1.48 (sucrose alpha-glucosidase). Differs from EC 3.2.1.33 (amylo-alpha-1,6-glucosidase) in its preference for short-chain substrates and in its not requiring the 6-glucosylated residue to be at a branch point, i.e. linked at both C-1 and C-4.

Orthologs
  sucrase-isomaltase (SI, K01203): human SI
  oligo-1,6-glucosidase (IMA, malL, K01182): budding yeast MAL32, IMA1, MAL12, IMA3, IMA5, IMA4, IMA2

History
  EC 3.2.1.10 created 1961, modified 2000, modified 2013

References
  Hauri HP et al. Biogenesis of intestinal plasma membrane: posttranslational route and cleavage of sucrase-isomaltase. Proc Natl Acad Sci U S A 76:5183-6 (1979) PMID:291933
  Sjostrom H et al. A fully active, two-active-site, single-chain sucrase.isomaltase from pig small intestine. Implications for the biosynthesis of a mammalian integral stalked membrane protein. J Biol Chem 255:11332-8 (1980) PMID:7002920
  Rodriguez IR et al. Characterization and function of pig intestinal sucrase-isomaltase and its separate subunits. Eur J Biochem 143:575-82 (1984) PMID:6479163
  Khan NA and Eaton NR. Purification and characterization of maltase and alpha-methyl glucosidase from yeast. Biochim Biophys Acta 146:173-80 (1967) PMID:6060462
  Yamamoto K et al. Val216 decides the substrate specificity of alpha-glucosidase in Saccharomyces cerevisiae. Eur J Biochem 271:3414-20 (2004) PMID:15291818
